RHEA:76831: hexylamine + NAD(+) + H2O = hexanal + NH4(+) + NADH + H(+)

Left side:
- hexylamine [hexan-1-aminium]: CHEBI:195452; formula C6H16N, charge 1; SMILES CCCCCC[NH3+]
- NAD(+) [NAD(1−)]: CHEBI:57540; formula C21H26N7O14P2, charge -1; SMILES NC(=O)c1ccc[n+]([C@@H]2O[C@H](COP(=O)([O-])OP(=O)([O-])OC[C@H]3O[C@@H](n4cnc5c(N)ncnc54)[C@H](O)[C@@H]3O)[C@@H](O)[C@H]2O)c1
- H2O [water]: CHEBI:15377; formula H2O, charge 0; SMILES O
Right side:
- hexanal: CHEBI:88528; formula C6H12O, charge 0; SMILES CCCCCC=O
- NH4(+) [ammonium]: CHEBI:28938; formula H4N, charge 1; SMILES [NH4+]
- NADH [NADH(2−)]: CHEBI:57945; formula C21H27N7O14P2, charge -2; SMILES NC(=O)C1=CN([C@@H]2O[C@H](COP(=O)([O-])OP(=O)([O-])OC[C@H]3O[C@@H](n4cnc5c(N)ncnc54)[C@H](O)[C@@H]3O)[C@@H](O)[C@H]2O)C=CC1
- H(+) [hydron]: CHEBI:15378; formula H, charge 1; SMILES [H+]
Reaction SMILES (left to right): CCCCCC[NH3+].NC(=O)C1=CC=C[N+]([C@@H]2O[C@H](COP(=O)([O-])OP(=O)([O-])OC[C@H]3O[C@@H](N4C=NC5=C4N=CN=C5N)[C@H](O)[C@@H]3O)[C@@H](O)[C@H]2O)=C1.[H]O[H]>>[H]C(=O)CCCCC.[H][N+]([H])([H])[H].NC(=O)C1=CN([C@@H]2O[C@H](COP(=O)([O-])OP(=O)([O-])OC[C@H]3O[C@@H](N4C=NC5=C4N=CN=C5N)[C@H](O)[C@@H]3O)[C@@H](O)[C@H]2O)C=CC1.[H+]
Status: approved, chemically balanced.
Comment: Published in: Itoh, N., Yachi, C. and Kudome, T. Determining a novel NAD+-dependent amine dehydrogenase with a broad substrate range from Streptomyces virginiae IFO 12827: purification and characterization. Journal of Molecular Catalysis B: Enzymatic 10 (2000) 281–290. DOI:10.1016/S1381-1177(00)00111-9

Enzymes curated in Swiss-Prot (1 proteins, 1 organisms):
- Streptomyces virginiae (Streptomyces cinnamonensis): ADK75_29445, Amine dehydrogenase (A0A0L8M630; experimental)
